CSNK1A1
Organism: Homo sapiens

Complexes listed under this subunit:
1. HT_DM_Cluster465: CSNK1A1, CSNK1D, CSNK1E, CSNK1A1L [Compleat; PMID 22036573]
2. Beta-catenin destruction core complex, APC2-AXIN2-GSK3A variant: APC2, CSNK1A1, GSK3A, AXIN2 [ComplexPortal; PMID 23169527, 25200911, 14755292]
3. mRNA cleavage and polyadenylation specificity factor complex: CPSF4, CSTF2, CSNK1A1, CPSF1, FIP1L1, PIP5K1A, TUT1, CPSF2, CPSF3 [Compleat; PMID 18305108]